EC 1.11.1.12: phospholipid-hydroperoxide glutathione peroxidase

Reaction catalysed:
- a hydroperoxy polyunsaturated fatty acid + 2 glutathione = a hydroxy polyunsaturated fatty acid + glutathione disulfide + H2O
Other names: peroxidation-inhibiting protein
Comments:
- The products of action of EC 1.13.11.12 on phospholipids can act as acceptor; H2O2 can also act, but much more slowly (cf. EC 1.11.1.9).
Class: Oxidoreductases (EC 1.-.-.-) > Acting on a peroxide as acceptor (EC 1.11.-.-) > Peroxidases (EC 1.11.1.-)
Rhea reactions: a hydroperoxy polyunsaturated fatty acid + 2 glutathione = a hydroxy polyunsaturated fatty acid + glutathione disulfide + H2O (RHEA:19057)

Swiss-Prot proteins (54 in 26 organisms):
- Antechinus stuartii (Brown marsupial mouse): P80894
- Arabidopsis thaliana (Mouse-ear cress): GPX1 (P52032), GPX6 (O48646)
- Bos taurus (Bovine): GPX1 (P00435), GPX4 (Q9N2J2), GSTA1 (Q28035), GSTA2 (O18879)
- Callithrix jacchus (White-tufted-ear marmoset) (Simia Jacchus): GPX1 (Q0EF99), GPX2 (Q0EF98), GPX4 (Q32QL6)
- Cavia porcellus (Guinea pig): P81706
- Citrus sinensis (Sweet orange) (Citrus aurantium var. sinensis): CSA (Q06652)
- Encephalitozoon cuniculi (strain GB-M1) (Microsporidian parasite): ECU02_0440 (Q8SSH7)
- Gallus gallus (Chicken): Q08392
- Gossypium hirsutum (Upland cotton) (Gossypium mexicanum): O49069
- Helianthus annuus (Common sunflower): GPXHA-2 (O23968)
- Homo sapiens (Human): GPX1 (P07203), GPX2 (P18283), GPX4 (P36969), GSTA1 (P08263), GSTA2 (P09210)
- Hylobates lar (Lar gibbon) (White-handed gibbon): GPX2 (Q4AEH9), GPX4 (Q4AEH1)
- Macaca fuscata fuscata (Japanese macaque): GPX1 (Q865R2), GPX2 (Q4AEH8), GPX4 (Q4AEH0)
- Mesembryanthemum crystallinum (Common ice plant) (Cryophytum crystallinum): GPXMC1 (Q9LEF0)
- Mus musculus (Mouse): Gpx1 (P11352), Gpx2 (Q9JHC0), Gpx4 (O70325), Gsta1 (P13745), Gsta2 (P10648)
- Nicotiana sylvestris (Wood tobacco) (South American tobacco): P30708
- Nicotiana tabacum (Common tobacco): Q9FXS3
- Oryctolagus cuniculus (Rabbit): GPX1 (P11909), Q08863
- Pan troglodytes (Chimpanzee): GPX1 (Q0EFA0)
- Pisum sativum (Garden pea) (Lathyrus oleraceus): O24296
- Pongo pygmaeus (Bornean orangutan): GPX1 (Q4AEI3), GPX2 (Q4AEI0), GPX4 (Q4AEH2)
- Rattus norvegicus (Rat): Gpx1 (P04041), Gpx2 (P83645), Gpx4 (P36970), Gsta1 (P00502), Gsta2 (P04903)
- Sapajus apella (Brown-capped capuchin) (Cebus apella): GPX1 (Q4AEI1), GPX2 (Q4AEH7), GPX4 (Q4AEG9)
- Solanum lycopersicum (Tomato) (Lycopersicon esculentum): GPXle-1 (O24031)
- Spinacia oleracea (Spinach): O23814
- Sus scrofa (Pig): GPX1 (Q8MJ14), GPX4 (P36968), P51781
